Riboflavin biosynthesis in Clostridium perfringens (strain 13 / Type A)

Class: Cofactor biosynthesis

Sub-pathway: riboflavin from 2-hydroxy-3-oxobutyl phosphate and 5-amino-6-(D-ribitylamino)uracil
Step 1 of 2: 6,7-dimethyl-8-ribityllumazine synthase, gene ribH (CPE0569), UniProt Q8XMW9, EC 2.5.1.78
  (2S)-2-hydroxy-3-oxobutyl phosphate + 5-amino-6-(D-ribitylamino)uracil = 6,7-dimethyl-8-(1-D-ribityl)lumazine + phosphate + 2 H2O + H(+) [RHEA:26152]
  Evidence for the pathway: by sequence model
